Organism: Mus musculus
Source: PhosphoSitePlus kinase-substrate dataset
Notation: residue and position, then seven residues on each side, with modifiable residues in lower case

Substrates (8):
- Aicda (activation-induced cytidine deaminase): S3 _____MDsLLMKQKK (in vitro, human kinase)
- Camk2b (calcium/calmodulin-dependent protein kinase II, beta): S315 MLAtRNFsVGRQTtA (in vivo and in vitro)
- Dpysl2 (dihydropyrimidinase-like 2): T555 DNIPRRttQRIVAPP (in vivo)
- Fscn1 (fascin actin-bundling protein 1): S39 KVNASAssLkkKQIW in Fascin (in vivo, human kinase)
- Glrb (glycine receptor, beta subunit): S425 NDFSIVGsLPRDFEL in Neur_chan_memb (in vitro, human kinase)
- Marcksl1 (MARCKS-like 1): S93 PKKKKKFsFKKPFKL in MARCKS (in vivo, human kinase); S104 PFKLsGLsFkRNRkE in MARCKS (in vivo, human kinase)
- Oprm1 (opioid receptor, mu 1): S363 STIEQQNsARIRQNt (in vitro, human kinase)
- Syn1 (synapsin I): S605 AGPtRQAsQAGPGPr (in vivo); S9 NYLRRRLsDsNFMAN in Synapsin_N (in vivo); S553 ArPPAsPsPQrQAGA (in vivo, human kinase); S551 PAArPPAsPsPQrQA (in vivo, human kinase)

Kinase: Prkcg (protein kinase C, gamma)
